Rnpc3 (MGI:MGI:1914475)
GO-CAM causal activity model. Organism: Mus musculus.

Other statements:
- Rnpc3 (located in nucleus) [sequence similarity: PMID 18559850]